Regulon: MetR regulon
Species: Aeromonas hydrophila subsp. hydrophila ATCC 7966
Database: RegPrecise 3
Biological process: Methionine biosynthesis
Effector: Homocysteine
Regulator family: LysR
Regulator locus tag: AHA_1955
Regulog: MetR - Psychromonadaceae/Aeromonadales
Regulator type: Transcription factor
Regulation mode: repressor (activator)
Size: 2 genes in 2 operons
Method: comparative genomics reconstruction; positions are relative to the first gene's start codon

Regulated operons:
- metE. Site: GTTGAAAAGGATTCAAT at -108 (score 4.8). Genes: metE (AHA_1956): 5-methyltetrahydropteroyltriglutamate--homocysteine methyltransferase (EC 2.1.1.14).
- metR. Site: ATTGAATCCTTTTCAAC at -82 (score 5). Genes: metR (AHA_1955): Homocysteine-responsive transcriptional regulator of methionine metabolism, LysR family.
